3'-hydroxy-N-methyl-(S)-coclaurine 4'-O-methyltransferase
Rhea reaction RHEA:17789

Enzyme classification: EC 2.1.1.116, 3'-hydroxy-N-methyl-(S)-coclaurine 4'-O-methyltransferase
Equation: (S)-3'-hydroxy-N-methylcoclaurine + S-adenosyl-L-methionine = (S)-reticuline + S-adenosyl-L-homocysteine + H(+)
Participants:
- (S)-3'-hydroxy-N-methylcoclaurine [(S)-3'-hydroxy-N-methylcoclaurinium(1+)]: CHEBI:58010; formula C18H22NO4, charge 1; SMILES COc1cc2c(cc1O)[C@H](Cc1ccc(O)c(O)c1)[NH+](C)CC2
- S-adenosyl-L-methionine [S-adenosyl-L-methionine zwitterion]: CHEBI:59789; formula C15H23N6O5S, charge 1; SMILES C[S+](CC[C@H]([NH3+])C(=O)[O-])C[C@H]1O[C@@H](n2cnc3c(N)ncnc32)[C@H](O)[C@@H]1O
- (S)-reticuline [(S)-reticulinium(1+)]: CHEBI:57873; formula C19H24NO4, charge 1; SMILES COc1ccc(C[C@H]2c3cc(O)c(OC)cc3CC[NH+]2C)cc1O
- S-adenosyl-L-homocysteine [S-adenosyl-L-homocysteine zwitterion]: CHEBI:57856; formula C14H20N6O5S, charge 0; SMILES Nc1ncnc2c1ncn2[C@@H]1O[C@H](CSCC[C@H]([NH3+])C(=O)[O-])[C@@H](O)[C@H]1O
- H(+) [hydron]: CHEBI:15378; formula H, charge 1; SMILES [H+]
Reaction SMILES (left to right): COC1=CC2=C(C=C1O)[C@H](CC1=CC=C(O)C(O)=C1)[NH+](C)CC2.C[S+](CC[C@H]([NH3+])C(=O)[O-])C[C@H]1O[C@@H](N2C=NC3=C2N=CN=C3N)[C@H](O)[C@@H]1O>>COC1=CC=C(C[C@H]2C3=C(C=C(OC)C(O)=C3)CC[NH+]2C)C=C1O.NC1=NC=NC2=C1N=CN2[C@@H]1O[C@H](CSCC[C@H]([NH3+])C(=O)[O-])[C@@H](O)[C@H]1O.[H+]
Status: approved, chemically balanced.
Gene Ontology function: GO:0030784 3'-hydroxy-N-methyl-(S)-coclaurine 4'-O-methyltransferase activity
Cross-references: MetaCyc 2.1.1.116-RXN; KEGG R03832

Enzymes curated in Swiss-Prot (3 proteins, 2 organisms):
- Papaver somniferum (Opium poppy): 4'OMT2, 3'-hydroxy-N-methyl-(S)-coclaurine 4'-O-methyltransferase 2 (Q7XB10; experimental; PMID:16034588); 4'OMT1, 3'-hydroxy-N-methyl-(S)-coclaurine 4'-O-methyltransferase 1 (Q7XB11; curator inference)
- Coptis japonica (Japanese goldthread): 3'-hydroxy-N-methyl-(S)-coclaurine 4'-O-methyltransferase (Q9LEL5)

Literature: PMID:10811648
